Regulon: yybP-ykoY regulon
Species: Clostridium scindens ATCC 35704
Database: RegPrecise 3
Regulator family: RF00080
Regulog: yybP-ykoY - Clostridiaceae
Regulator type: RNA regulatory element
Size: 3 genes in 2 operons
Method: comparative genomics reconstruction; positions are relative to the first gene's start codon

Regulated operons:
Operon atcL
  Element: GTAATAATAAAAGGG... at -178 (score 51.5)
  atcL (CLOSCI_02991): Calcium-transporting ATPase (EC 3.6.3.8)
Operon CPF_0680-CLOSCI_01437
  Element: TTATGCAGATAAAAG... at -216 (score 37.8)
  CPF_0680 (CLOSCI_01438): conserved hypothetical protein
  CLOSCI_01437: hypothetical protein
